MNXR154981: Production of 3-Hydroxytetradecenoyl Carnitine

Reaction: 3-Hydroxy Tetradecenoyl-7-Carnitine + CoA = (R)-carnitine + 3-Hydroxy Tetradecenoyl-7 Coenzyme A
Not balanced or not checked.
Compounds:
- 3-Hydroxy Tetradecenoyl-7-Carnitine (MNXM1091937; biggM:3tetd7ecoacrn)
- CoA (MNXM727276; chebi:57287), C21H32N7O16P3S, charge -4, SMILES CC(C)(COP(=O)([O-])OP(=O)([O-])OC[C@H]1O[C@@H](N2C=NC3=C2N=CN=C3N)[C@H](O)[C@@H]1OP(=O)([O-])[O-])[C@@H](O)C(=O)NCCC(=O)NCCS
- (R)-carnitine (MNXM1105737; chebi:16347), C7H15NO3, charge 0, SMILES C[N+](C)(C)C[C@H](O)CC(=O)[O-]
- 3-Hydroxy Tetradecenoyl-7 Coenzyme A (MNXM744444; biggM:3tetd7ecoa), C35H56N7O18P3S, charge -4, SMILES CCCCCC/C=C\CCCC(O)CC(=O)SCCNC(=O)CCNC(=O)[C@H](O)C(C)(C)COP(=O)([O-])OP(=O)([O-])OC[C@H]1O[C@@H](N2C=NC3=C2N=CN=C3N)[C@H](O)[C@@H]1OP(=O)([O-])[O-]

The same reaction in each source database:
- BiGG C141OHc (Production of 3-Hydroxytetradecenoyl Carnitine): Coenzyme A + 3-Hydroxy Tetradecenoyl-7-Carnitine = L-Carnitine + 3-Hydroxy Tetradecenoyl-7 Coenzyme A
